Pathway figure: Schematic representation of plant hormone-mediated alleviation of heavy metal toxicity in plants
Paper: Heavy Metal Tolerance in Plants: Role of Transcriptomics, Proteomics, Metabolomics, and Ionomics. Samiksha Singh, et al. Front Plant Sci. 2015;6:1143. PMC4744854, F4

Caption: Schematic representation of plant hormone-mediated alleviation of heavy metal toxicity in plants. Heavy metals' signals are perceived by receptors, and receptors transduce signals via cAMP, pH, etc. causing alterations in electron transport systems of the cell, which results into an excess production of reactive oxygen species (ROS). ROS cause damage to macromolecules and thus create oxidative stress inside the cell. On the other hand, in the presence of plant hormones, signals received by them initiate a cascade of signal transduction involving haem oxygenase, two transcription factors induced by brassinosteroids (BES1 and BZR1) and a gibberellic acid-mediated GA-GID1-DELLA signaling pathway. These factors, in turn, initiate expression of the nuclear genes encoding defense proteins, transcription factors (TFs), heat shock proteins (HSP), and metal transporter proteins (MTs). MTs protect electron transport chains against heavy metals by regulating their uptake. Defense proteins protect plant against ROS under heavy metal stress (Numbers 1 and 2 designated to chloroplast and mitochondria show the sources of ROS in cell).
